ARID4A (AT-rich interaction domain 4A)
Homo sapiens, CollecTRI2

Regulator class: DNA-binding transcription factor
Content: signed links from curated resources and from text mining of abstracts (ExTRI2); counts in brackets are statements of an increase or a decrease

Activated targets (8):
- BMP2 (bone morphogenetic protein 2): ExTRI2; PMID 20509905
- FOXP3 (forkhead box P3): ExTRI2; PMID 18728284
- HOXB3 (homeobox B3): ExTRI2; PMID 18728284
- HOXB5 (homeobox B5): ExTRI2; PMID 18728284
- HOXB6 (homeobox B6): ExTRI2; PMID 18728284
- HOXB8 (homeobox B8): ExTRI2; PMID 18728284
- RUNX2 (RUNX family transcription factor 2): ExTRI2, GEREDB, NTNU Curated (3 up, 0 down); PMID 20509905
- SP7 (Sp7 transcription factor): ExTRI2 (2 up, 0 down); PMID 20509905

Repressed targets (1):
- RB1 (RB transcriptional corepressor 1): GEREDB; PMID 10496363

Targets with no sign in the literature, given a positive sign by the database's default rules (1):
- SNRPN (small nuclear ribonucleoprotein polypeptide N): ExTRI2; PMID 17043311
